MNXR185343: reaction in the MetaNetX namespace

Reaction: 2 H(+) (MNXM1) + 2 Reduced-ferredoxins (MNXM681091) + 1-18:2-2-18:3-monogalactosyldiacylglycerol (MNXM734134) + O2 (MNXM735438) = 2 Oxidized-ferredoxins (MNXM588581) + 1,2-di-(9Z,12Z,15Z-octadecatrienoyl)-3-beta-D-galactosyl-sn-glycerol (MNXM62080) + 2 H2O (WATER)
Mass and charge balanced.
Compounds:
- H(+) (MNXM1; mnx:PROTON), H, charge 1, SMILES [H+]
- Reduced-ferredoxins (MNXM681091; seedM:cpd28082), Fe2S2*8, charge 5, SMILES [*][*][Fe+2]1([*][*])S[Fe+3]([*][*])([*][*])S1
- 1-18:2-2-18:3-monogalactosyldiacylglycerol (MNXM734134; metacycM:CPD-8166), C45H76O10, charge 0, SMILES CC/C=C\C/C=C\C/C=C/CCCCCCCC(=O)O[C@H](COC(=O)CCCCCCC/C=C\C/C=C\CCCCC)CO[C@@H]1O[C@H](CO)[C@H](O)[C@H](O)[C@H]1O
- O2 (MNXM735438; chebi:15379), O2, charge 0, SMILES O=O
- Oxidized-ferredoxins (MNXM588581; seedM:cpd27757), Fe2S2*8, charge 6, SMILES [*][*][Fe+3]1([*][*])S[Fe+3]([*][*])([*][*])S1
- 1,2-di-(9Z,12Z,15Z-octadecatrienoyl)-3-beta-D-galactosyl-sn-glycerol (MNXM62080; slm:000500548), C45H74O10, charge 0, SMILES CC/C=C\C/C=C\C/C=C\CCCCCCCC(=O)OC[C@H](CO[C@@H]1O[C@H](CO)[C@H](O)[C@H](O)[C@H]1O)OC(=O)CCCCCCC/C=C\C/C=C\C/C=C\CC
- H2O (WATER; mnx:WATER), H2O, charge 0, SMILES [H]O[H]

The same reaction in each source database:
- ModelSEED rxn43740: O2 + 2 H+ + 1-(9Z,12Z-octadecadienoyl)-2-(9Z,12Z,15Z-octadecatrienoyl)-3-O-beta-D-galactosyl-sn-glycerol + 2 Reduced-ferredoxins = 2 H2O + 1,2-(9Z,12Z,15Z-octadecatrienoyl)-3-O-beta-D-galactosyl-sn-glycerol + 2 Oxidized-ferredoxins
